Source: MetaCyc pathway diagram

Processes:
1. guanosine + H2O => D-ribofuranose + guanine
   catalysed by: purine nucleosidase; guanosine deaminase
2. guanine + PRPP <=> GMP + diphosphate
   catalysed by: Hpt; hypoxanthine-guanine phosphoribosyltransferase; adenine-guanine phosphoribosyltransferase; hypoxanthine (guanine) phosphoribosyltransferase; Gpt (inhibited by GMP, thioguanine); YDR399W

The pathway described above is: guanine and guanosine salvage II

Identifier: PWY-6599
